Thiamine biosynthesis pathway
Essential Metabolic Routes as a Way to ESKAPE From Antibiotic Resistance. Angélica Luana C. Barra, et al. Front Public Health. 2020;8:26. PMC7093009, F1

Automatic matches of the figure's words to Homo sapiens gene names (unchecked): IMMT, WDTC1, EMP1, AAMP, MFAP1
